RHEA:71227: selenocyanate(out) + 2 Na(+)(out) = selenocyanate(in) + 2 Na(+)(in)

Left side:
- selenocyanate (outside): CHEBI:29445; formula CNSe, charge -1; SMILES N#C[Se-]
- 2 x Na(+) [sodium(1+)] (outside): CHEBI:29101; formula Na, charge 1; SMILES [Na+]
Right side:
- selenocyanate (inside): CHEBI:29445; formula CNSe, charge -1; SMILES N#C[Se-]
- 2 x Na(+) [sodium(1+)] (inside): CHEBI:29101; formula Na, charge 1; SMILES [Na+]
Reaction SMILES (left to right): N#C[Se-].[Na+].[Na+]>>N#C[Se-].[Na+].[Na+]
Status: approved, transport across a membrane, chemically balanced.

Enzymes curated in Swiss-Prot (3 proteins, 3 organisms):
- Homo sapiens (Human): SLC5A5, Sodium/iodide cotransporter (Q92911; experimental; PMID:12488351)
- Rattus norvegicus (Rat): Slc5a5, Sodium/iodide cotransporter (Q63008; experimental; PMID:9341168)
- Mus musculus (Mouse): Slc5a5, Sodium/iodide cotransporter (Q99PN0; by similarity)

Literature: PMID:9341168
